Reaction: 2,22-dideoxyecdysone,reduced adrenodoxin:oxygen oxidoreductase (22-hydroxylating)
KEGG reaction R08134

[Equation]
2,22-Dideoxyecdysone + Oxygen + 2 Reduced adrenal ferredoxin + 2 H+ <=> 2-Deoxyecdysone + 2 Oxidized adrenal ferredoxin + H2O

[Compounds]
H2O (C00001, H2O)
Oxygen (C00007, O2)
H+ (C00080, H)
Reduced adrenal ferredoxin (C00662)
Oxidized adrenal ferredoxin (C00667)
2,22-Dideoxyecdysone (C16494, C27H44O4)
2-Deoxyecdysone (C16495, C27H44O5)

[Substrate-product pairs]
2,22-Dideoxyecdysone / 2-Deoxyecdysone (RC00773)

[Pathways]
Insect hormone biosynthesis (map00981)
Metabolic pathways (map01100)

[Modules]
Molting hormone biosynthesis, insects, 2,22,25-trideoxyecdysone => ecdysone => 20-hydroxyecdysone (M01013)

[Enzymes]
3-dehydro-2,22-dideoxyecdysone 22-hydroxylase (EC 1.14.15.44)
(EC 1.14.-.-)

[Orthologs]
3-dehydro-2,22-dideoxyecdysone 22-hydroxylase (DIB, CYP302A1, K10721)

[Comment]
CYP302A1: 22-hydroxylase
